Protoporphyrin-IX biosynthesis in Salmonella dublin (strain CT_02021853)

Class: Porphyrin-containing compound metabolism

Sub-pathway: 5-aminolevulinate from L-glutamyl-tRNA(Glu)
Step 1 of 2: Glutamyl-tRNA reductase, gene hemA (SeD_A1546), UniProt B5FU18, EC 1.2.1.70
  (S)-4-amino-5-oxopentanoate + tRNA(Glu) + NADP(+) = L-glutamyl-tRNA(Glu) + NADPH + H(+) [RHEA:12344]
  Function: Catalyzes the NADPH-dependent reduction of glutamyl-tRNA(Glu) to glutamate 1-semialdehyde (GSA).
  Evidence for the pathway: by sequence model
Step 2 of 2: Glutamate-1-semialdehyde 2,1-aminomutase, gene hemL (SeD_A0221), UniProt B5FJ01, EC 5.4.3.8
  (S)-4-amino-5-oxopentanoate = 5-aminolevulinate [RHEA:14265]
  Cofactors: pyridoxal 5'-phosphate
  Location: Cytoplasm
  Evidence for the pathway: by sequence model

Sub-pathway: coproporphyrinogen-III from 5-aminolevulinate
Step 2 of 4: Porphobilinogen deaminase, gene hemC (SeD_A4327), UniProt B5FN93, EC 2.5.1.61
  4 porphobilinogen + H2O = hydroxymethylbilane + 4 NH4(+) [RHEA:13185]
  Cofactors: dipyrromethane
  Evidence for the pathway: by sequence model
Step 4 of 4: Uroporphyrinogen decarboxylase, gene hemE (SeD_A4574), UniProt B5FQL2, EC 4.1.1.37
  uroporphyrinogen III + 4 H(+) = coproporphyrinogen III + 4 CO2 [RHEA:19865]
  Location: Cytoplasm
  Evidence for the pathway: by sequence model

Sub-pathway: protoporphyrinogen-IX from coproporphyrinogen-III (O2 route)
Step 1 of 1: Oxygen-dependent coproporphyrinogen-III oxidase, gene hemF (SeD_A2817), UniProt B5FQE4, EC 1.3.3.3
  coproporphyrinogen III + O2 + 2 H(+) = protoporphyrinogen IX + 2 CO2 + 2 H2O [RHEA:18257]
  Cofactors: a divalent metal cation
  Location: Cytoplasm
  Evidence for the pathway: by sequence model
